MNXR184529: reaction in the MetaNetX namespace

Reaction: lutein (MNXM1371524) + Flavin (MNXM729101) + H2O (WATER) = Reduced flavin (MNXM728242) + O2 (MNXM735438) + zeinoxanthin (MNXM739741)
Not balanced or not checked.
Compounds:
- lutein (MNXM1371524; chebi:28838), C40H56O2, charge 0, SMILES CC1=C[C@H](O)CC(C)(C)[C@H]1/C=C/C(C)=C/C=C/C(C)=C/C=C/C=C(C)/C=C/C=C(C)/C=C/C1=C(C)C[C@@H](O)CC1(C)C
- Flavin (MNXM729101; seedM:cpd11630), C12H9N4O2*, charge 0, SMILES [*]N1C2=CC(C)=C(C)C=C2N=C2C(=O)NC(=O)N=C21
- H2O (WATER; mnx:WATER), H2O, charge 0, SMILES [H]O[H]
- Reduced flavin (MNXM728242; seedM:cpd21035), C12H11N4O2*, charge 0, SMILES [*]N1C2=CC(C)=C(C)C=C2NC2C(=O)NC(=O)N=C21
- O2 (MNXM735438; chebi:15379), O2, charge 0, SMILES O=O
- zeinoxanthin (MNXM739741; chebi:65244), C40H56O, charge 0, SMILES CC1=CCCC(C)(C)[C@H]1/C=C/C(C)=C/C=C/C(C)=C/C=C/C=C(C)/C=C/C=C(C)/C=C/C1=C(C)C[C@@H](O)CC1(C)C

The same reaction in each source database:
- ModelSEED rxn42299: O2 + Zeinoxanthin + Reduced flavin = H2O + H+ + Lutein + Flavin
